A compound

[Properties]
* Formula: C33H50N4O6S
* Exact mass: 630.3451
* Mol weight: 630.84

This compound is Remikiren.
KEGG compound C07465
Also called: Ro 42-5892

[Comment]
* Same as: D09038

[Cross-references]
* CAS: 126222-34-2
* PubChem: 9668
* ChEBI: 8803
* PDB-CCD: REM[PDBj]
* NIKKAJI: J419.436E
